Drug: Declenperone (USAN/INN)
KEGG drug D03666

Properties:
  Formula: C22H24FN3O2
  Exact mass: 381.1853
  Mol weight: 381.44

Efficacy:
  Sedative (veterinary)

Class:
  Neuropsychiatric agent
  DG03200  Antipsychotic agent
  DG01940  Butyrophenone derivative

Classification:
  Drug groups > Neuropsychiatric agent > DG03200  Antipsychotic agent > DG01940  Butyrophenone derivative

Cross-references:
  CAS: 63388-37-4
  PubChem: 17397762
  LigandBox: D03666
  NIKKAJI: J19.433F
